Pathway figure: Centromere dynamics in the germline and embryonic development
Paper: Centromere regulation in the germline and early embryo. Marta Grzonka, et al. Curr Opin Genet Dev. 2025 Oct;94(NA). PMC12511986, F1
Text mining of the figure suggests these Drosophila melanogaster genes: Gsc, cyst, sc, mi
Text mining of the figure suggests these Mus musculus genes: Gsc, H3, sc

Caption: Centromere dynamics in the germline and embryonic development. (a) Premeiosis: In GSCs within the niche (left), larger and smaller centromeres (black circles) form by asymmetric enrichment of centromere proteins and align between asymmetrically distributed spindle microtubules (green). During asymmetric division (middle), larger and smaller centromeres segregate into self-renewed GSCs or differentiating cells, respectively. Sixteen-cell cyst schematic (right) represents a developmental stage in Drosophila gametogenesis when homologous centromeres are paired via SC proteins (lines between black circles). (b) Meiosis: in Drosophila males, premeiotically paired centromeres (black circles) are sequestered into nuclear territories (left) at S2b stage of spermatocyte development before unpairing and dissociation at S5/S6 stages (right). In Drosophila females, centromeres cluster in zygotene (left) and remain paired through pachytene (right). In mouse males, centromeres are clustered in chromocenters (left), then chromosome arms pair in zygotene (middle), followed by centromere pairing, which persists beyond SC disassembly between chromosome arms (right). In mouse females, aging oocytes lose cohesins and protective Sgo2 (blue mesh), resulting in increased distance between sister chromatids and their biorientation at MI, and premature sister chromatid separation at metaphase MII. For simplicity, crossing over events are not depicted. (c) Post-meiosis: In round spermatids (left), centromeres form a prominent chromocenter. As spermatids elongate (middle), CENP-A nucleosomes at the centromeres (orange balls) are retained, while histone H3 nucleosomes (gray balls) are replaced by protamines (purple balls). By the mature sperm stage (right), centromeres cluster. (d) Mouse embryo: (Top) Differential centromere size can be epigenetically inherited from the gametes to the zygote (left). By the four-cell stage (middle), these differences are equalized if parental centromeres have similar abundance of DNA satellite repeats. During this plastic phase (blue box), a genetic pathway for CENP-A chromatin assembly is dominant over the epigenetic pathway that typically maintains centromere chromatin. (Bottom) Genetic and epigenetic pathways of CENP-A chromatin assembly. In the genetic pathway (left), CENP-B binds centromeric satellites (triangles) and recruits CENP-C to initiate assembly of new CENP-A nucleosomes. In the epigenetic pathway (right), pre-existing CENP-A binds CENP-C to assemble new CENP-A nucleosomes
